MNXR148238: ADP-sugar sugarphosphohydrolase

Reaction: ADP-sugar + H2O = AMP + alpha-D-Aldose 1-phosphate
Not balanced or not checked.
Compounds:
- ADP-sugar (MNXM726377; keggC:C01469), C10H14N5O10P2*, charge 0, SMILES [*]OP(=O)(O)OP(=O)(O)OC[C@H]1O[C@@H](N2C=NC3=C2N=CN=C3N)[C@H](O)[C@@H]1O
- H2O (WATER; mnx:WATER), H2O, charge 0, SMILES [H]O[H]
- AMP (MNXM728294; chebi:456215), C10H12N5O7P, charge -2, SMILES NC1=NC=NC2=C1N=CN2[C@@H]1O[C@H](COP(=O)([O-])[O-])[C@@H](O)[C@H]1O
- alpha-D-Aldose 1-phosphate (MNXM733629; keggC:C00991)
EC numbers: 3.6.1.21 (ADP-sugar diphosphatase)

The same reaction in each source database:
- KEGG R03570 (ADP-sugar sugarphosphohydrolase): ADP-sugar + H2O <=> AMP + alpha-D-Aldose 1-phosphate
